EC 3.1.3.32: polynucleotide 3'-phosphatase

Other names: 2'(3')-polynucleotidase
Class: Hydrolases (EC 3.-.-.-) > Acting on ester bonds (EC 3.1.-.-) > Phosphoric monoester hydrolases (EC 3.1.3.-)
Reaction catalysed:
- a 3'end (2'-deoxyribonucleotide 3'-phosphate)-DNA + H2O = a 3'-end 2'-deoxyribonucleotide-DNA + phosphate
Rhea reactions: a 3'end (2'-deoxyribonucleotide 3'-phosphate)-DNA + H2O = a 3'-end 2'-deoxyribonucleotide-DNA + phosphate (RHEA:14113)
Comments:
- Also hydrolyzes nucleoside 2'-, 3'- and 5'-monophosphates, but only 2'- and 3'-phosphopolynucleotides.

Swiss-Prot proteins (7 in 7 organisms):
- Acanthamoeba polyphaga mimivirus (APMV): MIMI_L469 (Q5UQD2)
- Arabidopsis thaliana (Mouse-ear cress): ZDP (Q84JE8)
- Homo sapiens (Human): PNKP (Q96T60)
- Mus musculus (Mouse): Pnkp (Q9JLV6)
- Saccharomyces cerevisiae (strain ATCC 204508 / S288c) (Baker's yeast): TPP1 (Q03796)
- Saccharomyces mikatae (Yeast): TPP1 (Q9HET9)
- Schizosaccharomyces pombe (strain 972 / ATCC 24843) (Fission yeast): pnk1 (O13911)
